A biosynthetic gene cluster
Organism: Streptomyces afghaniensis 772 (NCBI taxon 1283301)
Biosynthetic class: PKS
Locus: NZ_KE354310.1, positions 8349-34051
Annotation: completeness unknown, quality questionable.

Genes, in cluster order
- STAFG_RS30595 (WP_037671479.1): Fur family transcriptional regulator. predicted role: regulatory
- STAFG_RS30600 (WP_020275079.1): CBS domain-containing protein
- hisN (STAFG_RS30605, WP_020275080.1): histidinol-phosphatase. predicted role: biosynthetic, additional; EC 3.1.3.15
- STAFG_RS30610 (WP_037671481.1): TetR/AcrR family transcriptional regulator. predicted role: regulatory
- STAFG_RS30615 (WP_020275082.1): multidrug efflux SMR transporter
- rsgA (STAFG_RS30620, WP_020275083.1): ribosome small subunit-dependent GTPase A
- aroA (STAFG_RS30625, WP_020275084.1): 3-phosphoshikimate 1-carboxyvinyltransferase. EC 2.5.1.19
- STAFG_RS30630 (WP_020275085.1): M50 family metallopeptidase
- STAFG_RS30635 (WP_020275086.1): NAD(P)H-binding protein. predicted role: other
- STAFG_RS30640 (WP_020275087.1): FAD-dependent oxidoreductase. predicted role: biosynthetic, additional; domains DAO
- STAFG_RS30645 (WP_020275088.1): hypothetical protein
- STAFG_RS30650 (WP_020275089.1): LLM class F420-dependent oxidoreductase. predicted role: biosynthetic, additional; EC 1.-.-.-
- STAFG_RS30655 (WP_020275090.1): cytochrome P450. predicted role: biosynthetic, additional; domains p450
- STAFG_RS30660 (WP_037671485.1): TetR/AcrR family transcriptional regulator. predicted role: regulatory
- STAFG_RS30665 (WP_020275092.1): MFS transporter. predicted role: transport
- STAFG_RS30670 (WP_082320004.1): response regulator transcription factor. predicted role: regulatory
- STAFG_RS56080: TcmI family type II polyketide cyclase. predicted role: biosynthetic, additional
- STAFG_RS56085 (WP_037671497.1): TcmI family type II polyketide cyclase. predicted role: biosynthetic, additional
- STAFG_RS30680 (WP_020275095.1): beta-ketoacyl-[acyl-carrier-protein] synthase family protein. predicted role: biosynthetic; domain order PKS_KS(Iterative-KS); EC 2.3.1.-
- STAFG_RS30685 (WP_037671486.1): ketosynthase chain-length factor. predicted role: biosynthetic; domain order PKS_KS(Iterative-KS)
- STAFG_RS30690 (WP_020275097.1): acyl carrier protein. predicted role: biosynthetic, additional; domain order ACP
- STAFG_RS30695 (WP_020275098.1): SDR family NAD(P)-dependent oxidoreductase. predicted role: biosynthetic, additional; domain order PKS_KR
- STAFG_RS30700 (WP_020275099.1): aromatase/cyclase. predicted role: biosynthetic, additional; domain order Polyketide_cyc2 - Polyketide_cyc2
- STAFG_RS30705 (WP_020275100.1): alpha/beta hydrolase. predicted role: biosynthetic, additional; domains Abhydrolase_6, PF00561
- STAFG_RS30710 (WP_020275101.1): lipocalin-like domain-containing protein
- STAFG_RS54195 (WP_167338033.1): hypothetical protein
- STAFG_RS48165 (WP_020275103.1): 4'-phosphopantetheinyl transferase superfamily protein. predicted role: biosynthetic, additional
- STAFG_RS30725 (WP_020275104.1): SOS response-associated peptidase
- STAFG_RS30730 (WP_020275105.1): hypothetical protein

References: PMID 24746278, doi:10.1016/S0040-4020(01)98729-0, doi:10.1016/0040-4020(70)80008-4

This cluster makes julichrome Q3-3, julichrome Q3-5 (MIBiG BGC0002012).

Compounds
- julichrome Q3-3: bioactivity: antibacterial
- julichrome Q3-5: bioactivity: antibacterial